MNXR196210: reaction in the MetaNetX namespace

Reaction: amaranthin + H2O = cyclo-Dopa-glucuronylglucoside + betalamic acid
Mass and charge balanced.
Compounds:
- amaranthin (MNXM1371745; chebi:2621), C30H34N2O19, charge 0, SMILES O=C(O)C1=C/C(=C/C=[N+]2/C3=CC(O)=C(O[C@@H]4O[C@H](CO)[C@@H](O)[C@H](O)[C@H]4O[C@@H]4O[C@H](C(=O)O)[C@@H](O)[C@H](O)[C@H]4O)C=C3C[C@H]2C(=O)[O-])C[C@@H](C(=O)O)N1
- H2O (WATER; mnx:WATER), H2O, charge 0, SMILES [H]O[H]
- cyclo-Dopa-glucuronylglucoside (MNXM6228; chebi:81317), C21H27NO15, charge 0, SMILES O=C(O)[C@@H]1CC2=C(C=C(O)C(O[C@@H]3O[C@H](CO)[C@@H](O)[C@H](O)[C@H]3O[C@@H]3O[C@H](C(=O)O)[C@@H](O)[C@H](O)[C@H]3O)=C2)N1
- betalamic acid (MNXM732452; chebi:27483), C9H9NO5, charge 0, SMILES O=C/C=C1/C=C(C(=O)O)N[C@H](C(=O)O)C1

The same reaction in each source database:
- KEGG R08818: cyclo-Dopa-glucuronylglucoside + Betalamic acid <=> Amaranthin + H2O
- MetaCyc RXN-8485: 2 H+ + cyclo-dopa glucuronosyl glucoside + betalamate => amaranthin + H2O
